# Ibuprofen and scopolamine butylbromide
KEGG drug D10449

Properties
- Component: Ibuprofen, Scopolamine butylbromide

Efficacy
- Analgesic

Classification
- Anatomical Therapeutic Chemical (ATC) classification > A ALIMENTARY TRACT AND METABOLISM > A03 DRUGS FOR FUNCTIONAL GASTROINTESTINAL DISORDERS > A03D ANTISPASMODICS IN COMBINATION WITH ANALGESICS > A03DB Belladonna and derivatives in combination with analgesics > A03DB04 Butylscopolamine and analgesics
- Classification of Japanese OTC drugs > Agents for nervous and sensory systems > 03 Antipyretic analgesic agents

Comment
- ATC code: A03DB04

Cross-references
- PubChem: 172232542
